Compound: Isoscopoletin
KEGG compound C18079

## Properties
  Formula: C10H8O4
  Exact mass: 192.0423
  Mol weight: 192.17

## Reactions
  S-Adenosyl-L-methionine + Esculetin <=> S-Adenosyl-L-homocysteine + Isoscopoletin (R12842, EC 2.1.1.-)
  S-Adenosyl-L-methionine + Isoscopoletin <=> S-Adenosyl-L-homocysteine + Scoparone (R12843, EC 2.1.1.-)

## Pathways
  Biosynthesis of various plant secondary metabolites (map00999)

## Cross-references
  CAS: 776-86-3
  PubChem: 96024296
  ChEBI: 81484
  KNApSAcK: C00039452
  J-GLOBAL: J12.486I
